Reaction: 1,2-Diacyl-sn-glycerol(18:2(9Z,12Z)/20:5(5Z,8Z,11Z,14Z,17Z)) + Phosphatidylethanolamine(18:0/18:3(6Z,9Z,12Z)) = Triacylglycerol (18:2(9Z,12Z)/20:5(5Z,8Z,11Z,14Z,17Z)/18:3(6Z,9Z,12Z)) + 1-octadecanoyl-sn-glycero-3-phosphoethanolamine
Not balanced or not checked.
Compounds:
- 1,2-Diacyl-sn-glycerol(18:2(9Z,12Z)/20:5(5Z,8Z,11Z,14Z,17Z)) (MNXM1091559; biggM:12dgr182n6205n3)
- Phosphatidylethanolamine(18:0/18:3(6Z,9Z,12Z)) (MNXM1093871; biggM:pe180183n6)
- Triacylglycerol (18:2(9Z,12Z)/20:5(5Z,8Z,11Z,14Z,17Z)/18:3(6Z,9Z,12Z)) (MNXM1094224; biggM:tag182n6205n3183n6)
- 1-octadecanoyl-sn-glycero-3-phosphoethanolamine (MNXM722840; chebi:75036), C23H48NO7P, charge 0, SMILES CCCCCCCCCCCCCCCCCC(=O)OC[C@@H](O)COP(=O)([O-])OCC[NH3+]

The same reaction in each source database:
- BiGG: 1-Acyl-sn-glycero-3-phosphoethanolamine (n-C18:0) + Triacylglycerol (18:2(9Z,12Z)/20:5(5Z,8Z,11Z,14Z,17Z)/18:3(6Z,9Z,12Z)) = 1,2-Diacyl-sn-glycerol(18:2(9Z,12Z)/20:5(5Z,8Z,11Z,14Z,17Z)) + Phosphatidylethanolamine(18:0/18:3(6Z,9Z,12Z))

Names: Phospholipid: diacylglycerol acyltransferase (18:2(9Z,12Z)/20:5(5Z,8Z,11Z,14Z,17Z)/18:3(6Z,9Z,12Z))

Source identifiers: BiGG PLDAGAT_LNA_EPA_GLNA_PE_12_c
MetaNetX MNXR161542
